Reaction: L-leucine (MNXM1106761) [side 1] + Na(+) (MNXM27) [side 2] + L-cysteine (MNXM738068) [side 2] = L-leucine (MNXM1106761) [side 2] + Na(+) (MNXM27) [side 1] + L-cysteine (MNXM738068) [side 1]
Mass and charge balanced. Transport between compartments.
Compounds:
- L-leucine (MNXM1106761; chebi:57427), C6H13NO2, charge 0, SMILES CC(C)C[C@H]([NH3+])C(=O)[O-]
- Na(+) (MNXM27; chebi:29101), Na, charge 1, SMILES [Na+]
- L-cysteine (MNXM738068; chebi:35235), C3H7NO2S, charge 0, SMILES [NH3+][C@@H](CS)C(=O)[O-]

The same reaction in each source database:
- BiGG: L-Cysteine [cytosol] + Sodium [cytosol] + L-Leucine [extracellular] = L-Leucine [cytosol] + L-Cysteine [extracellular] + Sodium [extracellular]
- VMH: Sodium [extracellular] + L-cysteine [extracellular] + L-leucine [cytosol] => Sodium [cytosol] + L-cysteine [cytosol] + L-leucine [extracellular]

Names: Y+LAT2 Utilized transport

Source identifiers: BiGG r1800, VMH r1800
MetaNetX MNXR105724
